Biosynthesis of siderophore group nonribosomal peptides in Corynebacterium tuberculostearicum
Subsystem of Corynebacterium tuberculostearicum strain DSM 44922 (BioModels MODEL2407310001), a genome-scale metabolic model of Corynebacterium tuberculostearicum. It holds 1 reaction and 1 gene.
The model assigns no subsystems; reactions are grouped by the KEGG pathway of their KEGG reaction, so a group may be only a fragment of its pathway.

- Chorismate ⇌ Isochorismate in the cytosol. Isochorismate synthase (EC 5.4.4.2), encoded by I6I74_RS10350 [WP_179386419_1].